Reaction: NADH (MNXM10) + 3-Oxoacyl-CoA (MNXM728005) = a (3S)-3-hydroxyacyl-CoA (MNXM729189) + NAD(+) (MNXM8)
Not balanced or not checked.

The same reaction in each source database:
- KEGG: (3S)-3-Hydroxyacyl-CoA + NAD+ <=> 3-Oxoacyl-CoA + NADH + H+

Names: (3S)-3-hydroxyacyl-CoA:NAD+ oxidoreductase; long-chain-3-hydroxyacyl-CoA dehydrogenase; 3-hydroxyacyl-CoA dehydrogenase
EC numbers: 1.1.1.211 (long-chain-3-hydroxyacyl-CoA dehydrogenase); 1.1.1.35 (3-hydroxyacyl-CoA dehydrogenase)
Source identifiers: KEGG R01778
MetaNetX MNXR145165
